SUR1 (SGD:S000005978)
GO-CAM causal activity model. Organism: Saccharomyces cerevisiae S288C.

Annotated activities:
- SUR1 has inositol phosphorylceramide mannosyltransferase activity [mutant phenotype: PMID 12954640]
- SUR1 acts in mannosyl-inositol phosphorylceramide metabolic process [mutant phenotype: PMID 9323360]
- SUR1 acts in sphingolipid biosynthetic process [mutant phenotype: PMID 12954640]
- SUR1 acts in glycosphingolipid biosynthetic process [mutant phenotype: PMID 9323360]
Other statements:
- SUR1 (located in fungal-type vacuole membrane) [high throughput direct assay: PMID 19001347]
- SUR1 (located in fungal-type vacuole) [high throughput direct assay: PMID 26928762]